L-histidine biosynthesis in Vibrio vulnificus (strain YJ016)

Class: Amino-acid biosynthesis

Sub-pathway: L-histidine from 5-phospho-alpha-D-ribose 1-diphosphate
Step 1 of 9: ATP phosphoribosyltransferase, gene hisG (VV1350), UniProt Q7MLS7, EC 2.4.2.17
  1-(5-phospho-beta-D-ribosyl)-ATP + diphosphate = 5-phospho-alpha-D-ribose 1-diphosphate + ATP [RHEA:18473]
  Cofactors: Mg(2+)
  Regulation: Feedback inhibited by histidine.
  Location: Cytoplasm
  Function: Catalyzes the condensation of ATP and 5-phosphoribose 1-diphosphate to form N'-(5'-phosphoribosyl)-ATP (PR-ATP). Has a crucial role in the pathway because the rate of histidine biosynthesis seems to be controlled primarily by regulation of HisG enzymatic activity.
  Evidence for the pathway: by sequence model
Step 2 of 9: Histidine biosynthesis bifunctional protein HisIE, gene hisI (VV1357), UniProt Q7MLS0, EC 3.5.4.19, 3.6.1.31
  1-(5-phospho-beta-D-ribosyl)-ATP + H2O = 1-(5-phospho-beta-D-ribosyl)-5'-AMP + diphosphate + H(+) [RHEA:22828]
  1-(5-phospho-beta-D-ribosyl)-5'-AMP + H2O = 1-(5-phospho-beta-D-ribosyl)-5-[(5-phospho-beta-D-ribosylamino)methylideneamino]imidazole-4-carboxamide [RHEA:20049]
  Location: Cytoplasm
  Evidence for the pathway: by sequence model
Step 3 of 9: Histidine biosynthesis bifunctional protein HisIE, gene hisI (VV1357), UniProt Q7MLS0, EC 3.5.4.19, 3.6.1.31
  1-(5-phospho-beta-D-ribosyl)-ATP + H2O = 1-(5-phospho-beta-D-ribosyl)-5'-AMP + diphosphate + H(+) [RHEA:22828]
  1-(5-phospho-beta-D-ribosyl)-5'-AMP + H2O = 1-(5-phospho-beta-D-ribosyl)-5-[(5-phospho-beta-D-ribosylamino)methylideneamino]imidazole-4-carboxamide [RHEA:20049]
  Location: Cytoplasm
  Evidence for the pathway: by sequence model
Step 4 of 9: 1-(5-phosphoribosyl)-5-[(5-phosphoribosylamino)methylideneamino] imidazole-4-carboxamide isomerase, gene hisA (VV1355), UniProt Q7MLS2, EC 5.3.1.16
  1-(5-phospho-beta-D-ribosyl)-5-[(5-phospho-beta-D-ribosylamino)methylideneamino]imidazole-4-carboxamide = 5-[(5-phospho-1-deoxy-D-ribulos-1-ylimino)methylamino]-1-(5-phospho-beta-D-ribosyl)imidazole-4-carboxamide [RHEA:15469]
  Location: Cytoplasm
  Evidence for the pathway: by sequence model
Step 5 of 9: Imidazole glycerol phosphate synthase subunit hisF1, gene hisF1 (VV1356), UniProt Q7MLS1, EC 4.3.2.10
  5-[(5-phospho-1-deoxy-D-ribulos-1-ylimino)methylamino]-1-(5-phospho-beta-D-ribosyl)imidazole-4-carboxamide + L-glutamine = D-erythro-1-(imidazol-4-yl)glycerol 3-phosphate + 5-amino-1-(5-phospho-beta-D-ribosyl)imidazole-4-carboxamide + L-glutamate + H(+) [RHEA:24793]
  Location: Cytoplasm
  Function: IGPS catalyzes the conversion of PRFAR and glutamine to IGP, AICAR and glutamate. The HisF subunit catalyzes the cyclization activity that produces IGP and AICAR from PRFAR using the ammonia provided by the HisH subunit (By similarity).
Step 5 of 9: Putative imidazole glycerol phosphate synthase subunit hisF2, gene hisF2 (VV0319), UniProt Q7MPP3, EC 4.3.2.10
  5-[(5-phospho-1-deoxy-D-ribulos-1-ylimino)methylamino]-1-(5-phospho-beta-D-ribosyl)imidazole-4-carboxamide + L-glutamine = D-erythro-1-(imidazol-4-yl)glycerol 3-phosphate + 5-amino-1-(5-phospho-beta-D-ribosyl)imidazole-4-carboxamide + L-glutamate + H(+) [RHEA:24793]
  Location: Cytoplasm
Step 5 of 9: Putative imidazole glycerol phosphate synthase subunit hisF3, gene hisF3 (VV0356), UniProt Q7MPK7, EC 4.3.2.10
  5-[(5-phospho-1-deoxy-D-ribulos-1-ylimino)methylamino]-1-(5-phospho-beta-D-ribosyl)imidazole-4-carboxamide + L-glutamine = D-erythro-1-(imidazol-4-yl)glycerol 3-phosphate + 5-amino-1-(5-phospho-beta-D-ribosyl)imidazole-4-carboxamide + L-glutamate + H(+) [RHEA:24793]
  Location: Cytoplasm
  Function: IGPS catalyzes the conversion of PRFAR and glutamine to IGP, AICAR and glutamate. The HisF subunit catalyzes the cyclization activity that produces IGP and AICAR from PRFAR using the ammonia provided by the HisH subunit (By similarity).
Step 5 of 9: Imidazole glycerol phosphate synthase subunit HisH 1, gene hisH1 (VV1354), UniProt Q7MLS3, EC 4.3.2.10, 3.5.1.2
  5-[(5-phospho-1-deoxy-D-ribulos-1-ylimino)methylamino]-1-(5-phospho-beta-D-ribosyl)imidazole-4-carboxamide + L-glutamine = D-erythro-1-(imidazol-4-yl)glycerol 3-phosphate + 5-amino-1-(5-phospho-beta-D-ribosyl)imidazole-4-carboxamide + L-glutamate + H(+) [RHEA:24793]
  L-glutamine + H2O = L-glutamate + NH4(+) [RHEA:15889]
  Location: Cytoplasm
  Function: IGPS catalyzes the conversion of PRFAR and glutamine to IGP, AICAR and glutamate. The HisH subunit provides the glutamine amidotransferase activity that produces the ammonia necessary to HisF for the synthesis of IGP and AICAR (By similarity).
Step 5 of 9: Imidazole glycerol phosphate synthase subunit HisH 2, gene hisH2 (VV0318), UniProt Q7MPP4, EC 4.3.2.10, 3.5.1.2
  5-[(5-phospho-1-deoxy-D-ribulos-1-ylimino)methylamino]-1-(5-phospho-beta-D-ribosyl)imidazole-4-carboxamide + L-glutamine = D-erythro-1-(imidazol-4-yl)glycerol 3-phosphate + 5-amino-1-(5-phospho-beta-D-ribosyl)imidazole-4-carboxamide + L-glutamate + H(+) [RHEA:24793]
  L-glutamine + H2O = L-glutamate + NH4(+) [RHEA:15889]
  Location: Cytoplasm
  Function: IGPS catalyzes the conversion of PRFAR and glutamine to IGP, AICAR and glutamate. The HisH subunit provides the glutamine amidotransferase activity that produces the ammonia necessary to HisF for the synthesis of IGP and AICAR (By similarity).
Step 5 of 9: Imidazole glycerol phosphate synthase subunit HisH 3, gene hisH3 (VV0355), UniProt Q7MPK8, EC 4.3.2.10, 3.5.1.2
  5-[(5-phospho-1-deoxy-D-ribulos-1-ylimino)methylamino]-1-(5-phospho-beta-D-ribosyl)imidazole-4-carboxamide + L-glutamine = D-erythro-1-(imidazol-4-yl)glycerol 3-phosphate + 5-amino-1-(5-phospho-beta-D-ribosyl)imidazole-4-carboxamide + L-glutamate + H(+) [RHEA:24793]
  L-glutamine + H2O = L-glutamate + NH4(+) [RHEA:15889]
  Location: Cytoplasm
  Function: IGPS catalyzes the conversion of PRFAR and glutamine to IGP, AICAR and glutamate. The HisH subunit provides the glutamine amidotransferase activity that produces the ammonia necessary to HisF for the synthesis of IGP and AICAR (By similarity).
Step 6 of 9: Histidine biosynthesis bifunctional protein HisB, gene hisB (VV1353), UniProt Q7MLS4, EC 3.1.3.15, 4.2.1.19
  D-erythro-1-(imidazol-4-yl)glycerol 3-phosphate = 3-(imidazol-4-yl)-2-oxopropyl phosphate + H2O [RHEA:11040]
  L-histidinol phosphate + H2O = L-histidinol + phosphate [RHEA:14465]
  Cofactors: Mg(2+), Zn(2+)
  Location: Cytoplasm
  Evidence for the pathway: by sequence model
Step 7 of 9: Histidinol-phosphate aminotransferase, gene hisC (VV1352), UniProt Q7MLS5, EC 2.6.1.9
  L-histidinol phosphate + 2-oxoglutarate = 3-(imidazol-4-yl)-2-oxopropyl phosphate + L-glutamate [RHEA:23744]
  Cofactors: pyridoxal 5'-phosphate
  Evidence for the pathway: by sequence model
Step 8 of 9: Histidine biosynthesis bifunctional protein HisB, gene hisB (VV1353), UniProt Q7MLS4, EC 3.1.3.15, 4.2.1.19
  D-erythro-1-(imidazol-4-yl)glycerol 3-phosphate = 3-(imidazol-4-yl)-2-oxopropyl phosphate + H2O [RHEA:11040]
  L-histidinol phosphate + H2O = L-histidinol + phosphate [RHEA:14465]
  Cofactors: Mg(2+), Zn(2+)
  Location: Cytoplasm
  Evidence for the pathway: by sequence model
Step 9 of 9: Histidinol dehydrogenase, gene hisD (VV1351), UniProt Q7MLS6, EC 1.1.1.23
  L-histidinol + 2 NAD(+) + H2O = L-histidine + 2 NADH + 3 H(+) [RHEA:20641]
  Cofactors: Zn(2+)
  Evidence for the pathway: by sequence model
